A compound (part 1 of 4)

Properties
  Formula: C21H29N7O14P2
  Exact mass: 665.1248
  Mol weight: 665.44

Reactions
  2 Hydroxylamine + 2 NAD+ <=> Hyponitrite + 2 this compound + 2 H+ (R00023, EC 1.7.1.5)
  Hydrogen peroxide + this compound + H+ <=> NAD+ + 2 H2O (R00090, EC 1.11.1.1)
  NAD+ + 2 CoA <=> CoA-disulfide + this compound + H+ (R00091)
  NAD+ + 2 Fe2+ <=> this compound + H+ + 2 Fe3+ (R00092, EC 1.16.1.7)
  2 L-Glutamate + NAD+ <=> L-Glutamine + 2-Oxoglutarate + this compound + H+ (R00093, EC 1.4.1.14)
  2 Glutathione + NAD+ <=> Glutathione disulfide + this compound + H+ (R00094, EC 1.8.1.7)
  NAD+ + 2 Ascorbate <=> this compound + 2 Monodehydroascorbate + H+ (R00095, EC 1.6.5.4)
  this compound + 2 Ferricytochrome b5 <=> NAD+ + 2 Ferrocytochrome b5 + H+ (R00100, EC 1.6.2.2)
  this compound + 2 Ferrileghemoglobin <=> NAD+ + 2 Ferroleghemoglobin + H+ (R00101, EC 1.6.2.6)
  ATP + this compound <=> ADP + NADPH (R00105, EC 2.7.1.86)
  NADPH + NAD+ <=> NADP+ + this compound (R00112, EC 1.6.1.1, 1.6.1.3)
  ATP + (6S)-6beta-Hydroxy-1,4,5,6-tetrahydronicotinamide-adenine dinucleotide <=> ADP + Orthophosphate + this compound (R00129, EC 4.2.1.93)
  Ammonia + NAD+ + H2O <=> Hydroxylamine + this compound + H+ (R00143, EC 1.7.1.10, 1.7.99.1)
  alpha-Amino acid + H2O + NAD+ <=> 2-Oxo acid + Ammonia + this compound + H+ (R00145, EC 1.4.1.1, 1.4.1.10)
  Methylglyoxal + NAD+ + H2O <=> Pyruvate + this compound + H+ (R00203, EC 1.2.1.22, 1.2.1.23)
  Pyruvate + CoA + NAD+ <=> Acetyl-CoA + CO2 + this compound + H+ (R00209, EC 1.2.1.104)
  (S)-Malate + NAD+ <=> Pyruvate + CO2 + this compound + H+ (R00214, EC 1.1.1.38, 1.1.1.39)
  (R)-Malate + NAD+ <=> Pyruvate + CO2 + this compound + H+ (R00215, EC 1.1.1.83)
  Acetaldehyde + CoA + NAD+ <=> Acetyl-CoA + this compound + H+ (R00228, EC 1.2.1.10)
  L-Glutamate + NAD+ + H2O <=> 2-Oxoglutarate + Ammonia + this compound + H+ (R00243, EC 1.4.1.14, 1.4.1.2)
  L-Glutamate 5-semialdehyde + NAD+ + H2O <=> L-Glutamate + this compound + H+ (R00245, EC 1.2.1.88)
  UDP-glucose + H2O + 2 NAD+ <=> UDP-glucuronate + 2 this compound + 2 H+ (R00286, EC 1.1.1.22)
  Trithionate + HO- + NAD+ + 2 H2O <=> 3 HSO3- + this compound + H+ (R00295, EC 1.8.1.22)
  D-Glucose + NAD+ <=> D-Glucono-1,5-lactone + this compound + H+ (R00300, EC 1.1.1.118, 1.1.1.121)
  (S)-Malate + NAD+ <=> Oxaloacetate + this compound + H+ (R00342, EC 1.1.1.299, 1.1.1.37)
  Glycine + H2O + NAD+ <=> Glyoxylate + Ammonia + this compound + H+ (R00365, EC 1.4.1.1, 1.4.1.10)
  N-(Carboxymethyl)-D-alanine + NAD+ + H2O <=> Glycine + Pyruvate + this compound + H+ (R00368, EC 1.5.1.22)
  Acyl-CoA + NAD+ <=> trans-2,3-Dehydroacyl-CoA + this compound + H+ (R00384, EC 1.3.1.44)
  L-Alanine + NAD+ + H2O <=> Pyruvate + Ammonia + this compound + H+ (R00396, EC 1.4.1.1)
  Alanopine + NAD+ + H2O <=> L-Alanine + Pyruvate + this compound + H+ (R00398, EC 1.5.1.17)
  Succinate + NAD+ <=> Fumarate + this compound + H+ (R00402, EC 1.3.1.6)
  UDP-N-acetyl-alpha-D-glucosamine + 2 NAD+ + H2O <=> UDP-N-acetyl-2-amino-2-deoxy-D-glucuronate + 2 this compound + 2 H+ (R00421, EC 1.1.1.136)
  L-Lysine + NAD+ <=> Delta1-Piperideine-2-carboxylate + Ammonia + this compound + H+ (R00445, EC 1.4.1.15)
  L-Lysine + NAD+ + H2O <=> L-2-Aminoadipate 6-semialdehyde + this compound + Ammonia + H+ (R00446, EC 1.4.1.18)
  UDP-alpha-D-galactose + 2 NAD+ + H2O <=> UDP-D-galacturonate + 2 this compound + 2 H+ (R00501, EC 1.1.1.-)
  Formate + NAD+ <=> H+ + CO2 + this compound (R00519, EC 1.17.1.9)
  Aldehyde + NAD+ + H2O <=> Carboxylate + this compound + H+ (R00538, EC 1.2.1.3, 1.2.1.5)
  Octopine + NAD+ + H2O <=> L-Arginine + Pyruvate + this compound + H+ (R00562, EC 1.5.1.11)
  L-Serine + NAD+ + H2O <=> Hydroxypyruvate + Ammonia + this compound + H+ (R00581, EC 1.4.1.7)
  Formaldehyde + NAD+ + H2O <=> Formate + this compound + H+ (R00604, EC 1.2.1.46)
  Methanol + NAD+ <=> Formaldehyde + this compound + H+ (R00605, EC 1.1.1.244)
  Primary alcohol + NAD+ <=> Aldehyde + this compound + H+ (R00623, EC 1.1.1.1, 1.1.1.71)
  Secondary alcohol + NAD+ <=> Ketone + this compound + H+ (R00624, EC 1.1.1.1)
  Aldehyde + NAD+ + H2O <=> Fatty acid + this compound + H+ (R00631, EC 1.2.1.3, 1.2.1.5)
  L-Tryptophan + NAD+ + H2O <=> Indolepyruvate + Ammonia + this compound + H+ (R00675, EC 1.4.1.19)
  L-Phenylalanine + H2O + NAD+ <=> Phenylpyruvate + Ammonia + this compound + H+ (R00688, EC 1.4.1.20)
  Hydrogen + NAD+ <=> this compound + H+ (R00700, EC 1.12.1.2, 1.12.1.5)
  (S)-Lactate + NAD+ <=> Pyruvate + this compound + H+ (R00703, EC 1.1.1.27)
  (R)-Lactate + NAD+ <=> Pyruvate + this compound + H+ (R00704, EC 1.1.1.28)
  3-Oxopropanoate + CoA + NAD+ <=> Acetyl-CoA + CO2 + this compound + H+ (R00705, EC 1.2.1.18, 1.2.1.27)
  (S)-1-Pyrroline-5-carboxylate + NAD+ + 2 H2O <=> L-Glutamate + this compound + H+ (R00707, EC 1.2.1.88)
  Isocitrate + NAD+ <=> 2-Oxoglutarate + CO2 + this compound + H+ (R00709, EC 1.1.1.286, 1.1.1.41)
  Acetaldehyde + NAD+ + H2O <=> Acetate + this compound + H+ (R00710, EC 1.2.1.3, 1.2.1.5)
  Succinate semialdehyde + NAD+ + H2O <=> Succinate + this compound + H+ (R00713, EC 1.2.1.16, 1.2.1.24)
  N6-(L-1,3-Dicarboxypropyl)-L-lysine + NAD+ + H2O <=> L-Lysine + 2-Oxoglutarate + this compound + H+ (R00715, EC 1.5.1.7)
  Glycolate + NAD+ <=> Glyoxylate + this compound + H+ (R00717, EC 1.1.1.26, 1.1.1.29)
  L-Arogenate + NAD+ <=> L-Tyrosine + CO2 + this compound + H+ (R00732, EC 1.3.1.43, 1.3.1.79)
  Ethanol + NAD+ <=> Acetaldehyde + this compound + H+ (R00754, EC 1.1.1.1, 1.1.1.71)
  D-Mannitol 1-phosphate + NAD+ <=> D-Fructose 6-phosphate + this compound + H+ (R00758, EC 1.1.1.17)
  Ammonia + 3 NAD+ + 2 H2O <=> Nitrite + 3 this compound + 3 H+ (R00787, EC 1.7.1.15, 1.7.1.4)
  Nitrite + NAD+ + H2O <=> Nitrate + this compound + H+ (R00794, EC 1.7.1.1, 1.7.1.2)
  cis-1,2-Dihydrobenzene-1,2-diol + NAD+ <=> Catechol + this compound + H+ (R00812, EC 1.3.1.19)
  (1R,6S)-1,6-Dihydroxycyclohexa-2,4-diene-1-carboxylate + NAD+ <=> Catechol + this compound + CO2 + H+ (R00813, EC 1.3.1.25)
  Salicylate + Oxygen + this compound + H+ <=> Catechol + CO2 + NAD+ + H2O (R00818, EC 1.14.13.1)
  Anthranilate + Oxygen + this compound + H+ <=> Catechol + Ammonia + CO2 + NAD+ (R00823, EC 1.14.12.1)
  sn-Glycerol 3-phosphate + NAD+ <=> Glycerone phosphate + this compound + H+ (R00842, EC 1.1.1.8, 1.1.1.94)
  Protein-trisulfide + NAD+ + 3 H2O <=> Protein dithiol + Sulfite + this compound + H+ (R00861, EC 1.8.1.22)
  Mannitol + NAD+ <=> D-Fructose + this compound + H+ (R00868, EC 1.1.1.11, 1.1.1.67)
  D-Sorbitol + NAD+ <=> D-Fructose + this compound + H+ (R00875, EC 1.1.1.14, 1.1.1.15)
  GDP-mannose + H2O + 2 NAD+ <=> GDP-D-mannuronate + 2 this compound + 2 H+ (R00880, EC 1.1.1.132)
  2 L-Cysteine + NAD+ <=> L-Cystine + H+ + this compound (R00892, EC 1.8.1.6)
  3-Aminopropanal + NAD+ + H2O <=> beta-Alanine + this compound + H+ (R00904, EC 1.2.1.19, 1.2.1.3)
  beta-Alanopine + NAD+ + H2O <=> beta-Alanine + Pyruvate + this compound + H+ (R00906, EC 1.5.1.26)
  2-Methyl-3-oxopropanoate + CoA + NAD+ <=> Propanoyl-CoA + CO2 + this compound + H+ (R00922, EC 1.2.1.27)
  (S)-Methylmalonate semialdehyde + CoA + NAD+ <=> Propanoyl-CoA + CO2 + this compound + H+ (R00935, EC 1.2.1.27)
  Tetrahydrofolate + NAD+ <=> Dihydrofolate + this compound + H+ (R00936, EC 1.5.1.3)
  Tetrahydrofolate + 2 NAD+ <=> Folate + 2 this compound + 2 H+ (R00937, EC 1.5.1.3)
  5,6-Dihydrouracil + NAD+ <=> Uracil + this compound + H+ (R00977, EC 1.3.1.1)
  2-Oxobutanoate + CO2 + this compound + H+ <=> D-erythro-3-Methylmalate + NAD+ (R00994, EC 1.1.1.85)
  2-Hydroxybutanoic acid + NAD+ <=> 2-Oxobutanoate + this compound + H+ (R01000, EC 1.1.1.27)
  2-Chlorobenzoate + Oxygen + this compound <=> Cl- + Catechol + NAD+ + CO2 (R01033, EC 1.14.12.13)
  Glycerol + NAD+ <=> Glycerone + this compound + H+ (R01034, EC 1.1.1.6)
  Glycerol + NAD+ <=> D-Glyceraldehyde + this compound + H+ (R01036, EC 1.1.1.21, 1.1.1.72)
  D-Glyceraldehyde 3-phosphate + Orthophosphate + NAD+ <=> 3-Phospho-D-glyceroyl phosphate + this compound + H+ (R01061, EC 1.2.1.12, 1.2.1.59)
  L-Leucine + H2O + NAD+ <=> 4-Methyl-2-oxopentanoate + Ammonia + this compound + H+ (R01088, EC 1.4.1.9)
  D-Galactose + this compound + H+ <=> Galactitol + NAD+ (R01093, EC 1.1.1.21)
  D-Galactose + NAD+ <=> D-Galactono-1,4-lactone + this compound + H+ (R01094, EC 1.1.1.48)
  IMP + NAD+ + H2O <=> Xanthosine 5'-phosphate + this compound + H+ (R01130, EC 1.1.1.205)
  Methane + Oxygen + this compound + H+ <=> Methanol + NAD+ + H2O (R01142, EC 1.14.13.25)
  L-Histidinol + 2 NAD+ + H2O <=> L-Histidine + 2 this compound + 2 H+ (R01158, EC 1.1.1.23)
  L-Histidinal + H2O + NAD+ <=> L-Histidine + this compound + H+ (R01163, EC 1.1.1.23)
  Butanoyl-CoA + NAD+ <=> Crotonoyl-CoA + this compound + H+ (R01171, EC 1.3.1.44)
  Butanal + CoA + NAD+ <=> Butanoyl-CoA + this compound + H+ (R01172, EC 1.2.1.10, 1.2.1.57)
  myo-Inositol + NAD+ <=> 2,4,6/3,5-Pentahydroxycyclohexanone + this compound + H+ (R01183, EC 1.1.1.18)
  N-Acetyl-alpha-D-glucosamine + NAD+ + H2O <=> N-Acetyl-D-glucosaminate + this compound + H+ (R01202, EC 1.1.1.240)
  3-Methyl-2-oxobutanoic acid + CoA + NAD+ <=> 2-Methylpropanoyl-CoA + CO2 + this compound + H+ (R01210, EC 1.2.1.25)
  (R)-3,3-Dimethylmalate + NAD+ <=> 3-Methyl-2-oxobutanoic acid + CO2 + this compound + H+ (R01211, EC 1.1.1.84)
  5,10-Methylenetetrahydrofolate + NAD+ <=> 5,10-Methenyltetrahydrofolate + this compound (R01218, EC 1.5.1.15)
  Glycine + Tetrahydrofolate + NAD+ <=> 5,10-Methylenetetrahydrofolate + Ammonia + CO2 + this compound + H+ (R01221, EC 1.4.1.27)
  L-Proline + NAD+ <=> 1-Pyrroline-2-carboxylate + this compound + H+ (R01246, EC 1.5.1.1, 1.5.1.49)
  L-Proline + NAD+ <=> (S)-1-Pyrroline-5-carboxylate + this compound + H+ (R01248, EC 1.5.1.2)
  L-Amino acid + NAD+ + H2O <=> 2-Oxo acid + Ammonia + this compound + H+ (R01258, EC 1.4.1.5)
  Hexadecanal + CoA + NAD+ <=> Palmitoyl-CoA + this compound + H+ (R01277, EC 1.2.1.42)
  4-Hydroxybenzaldehyde + NAD+ + H2O <=> 4-Hydroxybenzoate + this compound + H+ (R01293, EC 1.2.1.28, 1.2.1.64)
  4-Hydroxybenzoate + Oxygen + this compound + H+ <=> 3,4-Dihydroxybenzoate + NAD+ + H2O (R01296, EC 1.14.13.33)
  4-Hydroxybenzoate + Oxygen + this compound + H+ <=> Hydroquinone + CO2 + NAD+ + H2O (R01297, EC 1.14.13.64)
  4-Hydroxybenzoate + Acetate + this compound + H+ <=> 4-Coumarate + 2 H2O + NAD+ (R01308)
  Glycolaldehyde + NAD+ + H2O <=> Glycolate + this compound + H+ (R01333, EC 1.2.1.21)
  2-Oxoaldehyde + NAD+ + H2O <=> 2-Oxo acid + this compound + H+ (R01337, EC 1.2.1.23)
  (R)-3-Hydroxybutanoate + NAD+ <=> Acetoacetate + this compound + H+ (R01361, EC 1.1.1.30)
  Phenyllactate + NAD+ <=> Phenylpyruvate + this compound + H+ (R01370, EC 1.1.1.110, 1.1.1.237)
  D-Glycerate + NAD+ <=> Hydroxypyruvate + this compound + H+ (R01388, EC 1.1.1.26, 1.1.1.29)
  Acyl-[acyl-carrier protein] + NAD+ <=> trans-2,3-Dehydroacyl-[acyl-carrier protein] + this compound + H+ (R01403, EC 1.3.1.9)
  5,6-Dihydrothymine + NAD+ <=> Thymine + this compound + H+ (R01414, EC 1.3.1.1)
  Benzaldehyde + NAD+ + H2O <=> Benzoate + this compound + H+ (R01419, EC 1.2.1.28)
  Benzoate + Acetate + this compound + H+ <=> trans-Cinnamate + 2 H2O + NAD+ (R01426)
  D-Xylose + NAD+ <=> D-Xylonolactone + this compound + H+ (R01429, EC 1.1.1.121, 1.1.1.175)
  L-Valine + H2O + NAD+ <=> 3-Methyl-2-oxobutanoic acid + Ammonia + this compound + H+ (R01434, EC 1.4.1.23, 1.4.1.9)
  (S)-Lactaldehyde + NAD+ + H2O <=> (S)-Lactate + this compound + H+ (R01446, EC 1.2.1.22)
  Cholesterol + NAD+ <=> 7-Dehydrocholesterol + this compound + H+ (R01451, EC 1.3.1.21)
  L-Threonine + NAD+ <=> L-2-Amino-3-oxobutanoic acid + this compound + H+ (R01465, EC 1.1.1.103)
  Aromatic aldehyde + NAD+ + H2O <=> Aromatic acid + this compound + H+ (R01486, EC 1.2.1.29)
  Aromatic primary alcohol + NAD+ <=> Aromatic aldehyde + this compound + H+ (R01487, EC 1.1.1.90)
  (2S,3S)-2,3-Dihydro-2,3-dihydroxybenzoate + NAD+ <=> 2,3-Dihydroxybenzoate + this compound + H+ (R01505, EC 1.3.1.28)
  3-Phospho-D-glycerate + NAD+ <=> 3-Phosphonooxypyruvate + this compound + H+ (R01513, EC 1.1.1.95)
  beta-D-Glucose + NAD+ <=> D-Glucono-1,5-lactone + this compound + H+ (R01520, EC 1.1.1.47)
  D-Ribitol 5-phosphate + NAD+ <=> D-Ribulose 5-phosphate + this compound + H+ (R01524, EC 1.1.1.137)
  2-Dehydro-3-deoxy-D-gluconate + NAD+ <=> (4S)-4,6-Dihydroxy-2,5-dioxohexanoate + this compound + H+ (R01542, EC 1.1.1.125, 1.1.1.127)
  D-Arabinose + NAD+ <=> D-Arabinono-1,4-lactone + this compound + H+ (R01574, EC 1.1.1.116, 1.1.1.117)
  3-Oxopropanoate + NAD+ + H2O <=> Malonate + this compound + H+ (R01604, EC 1.2.1.15)
  3-Hydroxypropanoate + NAD+ <=> 3-Oxopropanoate + this compound + H+ (R01608, EC 1.1.1.59)
  3,4-Dihydroxybenzoate + Oxygen + this compound + H+ <=> Benzene-1,2,4-triol + CO2 + NAD+ + H2O (R01629, EC 1.14.13.64, 1.13.11.-)
  (3S,4R)-3,4-Dihydroxycyclohexa-1,5-diene-1,4-dicarboxylate + NAD+ <=> 3,4-Dihydroxybenzoate + CO2 + this compound + H+ (R01633, EC 1.3.1.53)
  4-Sulfobenzoate + Oxygen + this compound + H+ <=> 3,4-Dihydroxybenzoate + Sulfite + NAD+ (R01636, EC 1.14.12.8)
  4-Hydroxybutanoic acid + NAD+ <=> Succinate semialdehyde + this compound + H+ (R01644, EC 1.1.1.61)
  4-Methyl-2-oxopentanoate + CoA + NAD+ <=> 3-Methylbutanoyl-CoA + CO2 + this compound + H+ (R01651, EC 1.2.1.25)
  Tauropine + NAD+ + H2O <=> Taurine + Pyruvate + this compound + H+ (R01683, EC 1.5.1.23)
  Butanoic acid + NAD+ <=> 2-Butenoate + this compound + H+ (R01689, EC 1.3.1.31)
  Dihydrolipoamide + NAD+ <=> Lipoamide + this compound + H+ (R01698, EC 1.8.1.4)
  Hexadecanal + NAD+ + H2O <=> Hexadecanoic acid + this compound + H+ (R01704, EC 1.2.1.48)
  Pyridoxal + NAD+ <=> 4-Pyridoxolactone + this compound + H+ (R01707, EC 1.1.1.107)
  Prephenate + NAD+ <=> 3-(4-Hydroxyphenyl)pyruvate + CO2 + this compound + H+ (R01728, EC 1.3.1.12)
  (R)-Lactaldehyde + NAD+ + H2O <=> (R)-Lactate + this compound + H+ (R01735, EC 1.2.1.23)
  D-Gluconic acid + NAD+ <=> 5-Dehydro-D-gluconate + this compound + H+ (R01738, EC 1.1.1.69)
  D-Glycerate + NAD+ <=> 2-Hydroxy-3-oxopropanoate + this compound + H+ (R01745, EC 1.1.1.60)
  D-Glycerate + NAD+ + CO2 <=> 2-Hydroxy-3-oxosuccinate + this compound + H+ (R01749, EC 1.1.1.92)
  D-Glyceraldehyde + NAD+ + H2O <=> D-Glycerate + this compound + H+ (R01752, EC 1.2.1.3)
  L-Arabinose + NAD+ <=> L-Arabinono-1,4-lactone + this compound + H+ (R01757, EC 1.1.1.376, 1.1.1.46)
  L-Arabitol + NAD+ <=> L-Arabinose + this compound + H+ (R01758, EC 1.1.1.21, 1.1.1.-)
  Benzyl alcohol + NAD+ <=> Benzaldehyde + this compound + H+ (R01763, EC 1.1.1.90)
  Hypoxanthine + NAD+ + H2O <=> Xanthine + this compound + H+ (R01768, EC 1.17.1.4)
  L-Homoserine + NAD+ <=> L-Aspartate 4-semialdehyde + this compound + H+ (R01773, EC 1.1.1.3)
  (3S)-3-Hydroxyacyl-CoA + NAD+ <=> 3-Oxoacyl-CoA + this compound + H+ (R01778, EC 1.1.1.211, 1.1.1.35)
  Ethylene glycol + NAD+ <=> Glycolaldehyde + this compound + H+ (R01781, EC 1.1.1.77, 1.1.1.-)
  Dihydrobiopterin + this compound + H+ <=> Tetrahydrobiopterin + NAD+ (R01793, EC 1.5.1.34)
  D-Erythrose 4-phosphate + NAD+ + H2O <=> 4-Phospho-D-erythronate + this compound + H+ (R01825, EC 1.2.1.72)
  Testosterone + NAD+ <=> Androstenedione + this compound + H+ (R01836, EC 1.1.1.239, 1.1.1.51)
  Dehydroepiandrosterone + NAD+ <=> Androstenedione + this compound + H+ (R01837, EC 1.1.1.145, 5.3.3.1)
  (S)-Dihydroorotate + NAD+ <=> Orotate + H+ + this compound (R01869, EC 1.3.1.14)
  Quinate + NAD+ <=> 3-Dehydroquinate + this compound + H+ (R01872, EC 1.1.1.24, 1.1.1.282)
  Ribitol + NAD+ <=> D-Ribulose + this compound + H+ (R01895, EC 1.1.1.56)
  Xylitol + NAD+ <=> D-Xylulose + this compound + H+ (R01896, EC 1.1.1.14, 1.1.1.9)
  L-Arabitol + NAD+ <=> L-Xylulose + this compound + H+ (R01903, EC 1.1.1.12)
  (S)-Carnitine + NAD+ <=> 3-Dehydrocarnitine + this compound + H+ (R01921, EC 1.1.1.254)
  2-Oxoadipate + this compound + H+ <=> 2-Hydroxyadipate + NAD+ (R01932, EC 1.1.1.172)
  2-Oxoadipate + CoA + NAD+ <=> Glutaryl-CoA + CO2 + this compound + H+ (R01933, EC 1.2.1.-)
  Homoisocitrate + NAD+ <=> 2-Oxoadipate + CO2 + this compound + H+ (R01934, EC 1.1.1.286, 1.1.1.87)
  2-Oxoadipate + Ammonia + NAD+ <=> 2-Aminomuconate + this compound + H+ + H2O (R01937, EC 1.5.1.-)
  (S)-3-Hydroxybutanoyl-CoA + NAD+ <=> Acetoacetyl-CoA + this compound + H+ (R01975, EC 1.1.1.35)
  D-Galacturonate + NAD+ + H2O <=> D-Galactarate + this compound + H+ (R01981)
  Long-chain alcohol + H2O + 2 NAD+ <=> Long-chain carboxylate + 2 this compound + 2 H+ (R01998, EC 1.1.1.192)
  2 Reduced rubredoxin + NAD+ + H+ <=> 2 Oxidized rubredoxin + this compound (R02000, EC 1.18.1.1, 1.18.1.3)
  6-Phospho-D-gluconate + NAD+ <=> 6-Phospho-2-dehydro-D-gluconate + this compound + H+ (R02032, EC 1.1.1.43)
  Long-chain aldehyde + NAD+ + H2O <=> Long-chain carboxylate + this compound + H+ (R02039, EC 1.2.1.48)
  3-Hydroxy-2-methylpropanoate + NAD+ <=> 2-Methyl-3-oxopropanoate + this compound + H+ (R02047, EC 1.1.1.31)
  (R)-Mevalonate + CoA + 2 NAD+ <=> (S)-3-Hydroxy-3-methylglutaryl-CoA + 2 this compound + 2 H+ (R02081, EC 1.1.1.88)
  Xanthine + NAD+ + H2O <=> Urate + this compound + H+ (R02103, EC 1.17.1.4)
  Retinal + NAD+ + H2O <=> Retinoate + this compound + H+ (R02123, EC 1.2.1.36)
  Retinol + NAD+ <=> Retinal + this compound + H+ (R02124, EC 1.1.1.1, 1.1.1.105)
  Ubiquinol + NAD+ <=> Ubiquinone + this compound + H+ (R02163, EC 1.6.5.9)
  L-Isoleucine + NAD+ + H2O <=> (S)-3-Methyl-2-oxopentanoic acid + Ammonia + this compound + H+ (R02196, EC 1.4.1.9)
  L-Pipecolate + NAD+ <=> Delta1-Piperideine-2-carboxylate + this compound + H+ (R02201, EC 1.5.1.1)
  20alpha-Hydroxy-4-pregnen-3-one + NAD+ <=> Progesterone + this compound + H+ (R02207, EC 1.1.1.149)
  Pregnenolone + NAD+ <=> Progesterone + this compound + H+ (R02216, EC 1.1.1.145, 5.3.3.1)
  Cyclohexanone + this compound + H+ <=> Cyclohexanol + NAD+ (R02229, EC 1.1.1.163, 1.1.1.245)
  Dihydrofolate + NAD+ <=> Folate + this compound + H+ (R02235, EC 1.5.1.3)
  (R)-Mevalonate + NAD+ <=> Mevaldate + this compound + H+ (R02246, EC 1.1.1.1)
  Phenylpropanoate + NAD+ <=> trans-Cinnamate + this compound + H+ (R02252, EC 1.3.1.31)
  Propane-1,2-diol + NAD+ <=> (S)-Lactaldehyde + this compound + H+ (R02257, EC 1.1.1.77)
  (S)-Propane-1,2-diol + NAD+ <=> (S)-Lactaldehyde + this compound + H+ (R02258, EC 1.1.1.77)
  N6-(L-1,3-Dicarboxypropyl)-L-lysine + NAD+ + H2O <=> L-Glutamate + L-2-Aminoadipate 6-semialdehyde + this compound + H+ (R02313, EC 1.5.1.9)
  Acetoin + NAD+ <=> Diacetyl + this compound + H+ (R02343)
  (S,S)-Butane-2,3-diol + NAD+ <=> Acetoin + this compound + H+ (R02344)
  Estradiol-17alpha + NAD+ <=> Estrone + this compound + H+ (R02347, EC 1.1.1.148)
  Estradiol-17beta + NAD+ <=> Estrone + this compound + H+ (R02352, EC 1.1.1.51, 1.1.1.62)
  Estrone + H+ + Oxygen + this compound <=> 2-Hydroxyestrone + NAD+ + H2O (R02354, EC 1.14.14.1)
  Propane-1-ol + NAD+ <=> Propanal + this compound + H+ (R02377, EC 1.1.1.202)
  Tyramine + Oxygen + this compound + H+ <=> Dopamine + NAD+ + H2O (R02383, EC 1.14.18.1, 1.14.13.-)
  Bilirubin + NAD+ <=> Biliverdin + this compound + H+ (R02391, EC 1.3.1.24)
  Carnitine + NAD+ <=> 3-Dehydrocarnitine + this compound + H+ (R02395, EC 1.1.1.108)
  5-Oxopentanoate + NAD+ + H2O <=> Glutarate + this compound + H+ (R02401, EC 1.2.1.20)
  L-Cysteate + this compound + H+ <=> 3-Sulfino-L-alanine + H2O + NAD+ (R02434)
  L-Arabitol + NAD+ <=> L-Ribulose + this compound + H+ (R02441, EC 1.1.1.13)
  alpha-Oxo-benzeneacetic acid + CoA + NAD+ <=> Benzoyl-CoA + CO2 + this compound + H+ (R02450, EC 1.2.1.58)
  D-Mannonate + NAD+ <=> D-Fructuronate + this compound + H+ (R02454, EC 1.1.1.57)
  D-Mannonate + NAD+ <=> D-Mannuronate + this compound + H+ (R02455, EC 1.1.1.131)
  1-Hexadecanol + NAD+ <=> Hexadecanal + this compound + H+ (R02462, EC 1.1.1.164, 1.1.1.192)
  (R)-Pantoate + NAD+ <=> (R)-4-Dehydropantoate + this compound + H+ (R02471, EC 1.1.1.106)
  Androsterone + NAD+ <=> 5alpha-Androstane-3,17-dione + this compound + H+ (R02476, EC 1.1.1.209, 1.1.1.213)
  2 Nitric oxide + this compound + H+ <=> Nitrous oxide + NAD+ + H2O (R02492, EC 1.7.1.14)
  Testosterone + H+ + this compound <=> Androstenediol + NAD+ (R02499, EC 1.1.1.145, 5.3.3.1)
  4-Hydroxyphenylacetate + Oxygen + this compound + H+ <=> Homogentisate + NAD+ + H2O (R02514, EC 1.14.13.18)
  3-Hydroxyphenylacetate + Oxygen + this compound + H+ <=> Homogentisate + NAD+ + H2O (R02515, EC 1.14.13.63)
  (R)-Lactaldehyde + NAD+ <=> Methylglyoxal + this compound + H+ (R02527, EC 1.1.1.78, 1.1.1.79)
  Lactaldehyde + NAD+ <=> Methylglyoxal + this compound + H+ (R02531, EC 1.1.1.21)
  Phenylacetaldehyde + NAD+ + H2O <=> Phenylacetic acid + this compound + H+ (R02536, EC 1.2.1.39, 1.2.1.5)
  meso-Tartaric acid + NAD+ <=> Dihydroxyfumarate + this compound + H+ (R02544, EC 1.3.1.7)
  meso-Tartaric acid + NAD+ <=> 2-Hydroxy-3-oxosuccinate + this compound + H+ (R02545, EC 1.1.1.93)
  4-Aminobutyraldehyde + NAD+ + H2O <=> 4-Aminobutanoate + this compound + H+ (R02549, EC 1.2.1.19, 1.2.1.3)
  Cyclopentanol + NAD+ <=> Cyclopentanone + this compound + H+ (R02553, EC 1.1.1.163)
  D-Altronate + NAD+ <=> D-Tagaturonate + this compound + H+ (R02555, EC 1.1.1.58)
  4-Aminobenzoate + Oxygen + this compound + H+ <=> 4-Hydroxyaniline + CO2 + NAD+ + H2O (R02561, EC 1.14.13.27)
  Betaine aldehyde + NAD+ + H2O <=> Betaine + this compound + 2 H+ (R02565, EC 1.2.1.8)
  Prostaglandin E2 + NAD+ <=> (5Z,13E)-11alpha-Hydroxy-9,15-dioxoprost-5,13-dienoate + this compound + H+ (R02580, EC 1.1.1.141)
  3-Hydroxybenzoate + Oxygen + this compound + H+ <=> 2,5-Dihydroxybenzoate + NAD+ + H2O (R02589, EC 1.14.13.24)
  Phenylethyl alcohol + NAD+ <=> Phenylacetaldehyde + this compound + H+ (R02611, EC 1.1.1.90)
  3-Sulfino-L-alanine + NAD+ + H2O <=> 3-Sulfinylpyruvate + Ammonia + this compound + H+ (R02618, EC 1.4.1.-)
  3-Dehydro-L-gulonate + NAD+ <=> (4R,5S)-4,5,6-Trihydroxy-2,3-dioxohexanoate + this compound + H+ (R02637, EC 1.1.1.130)
  L-Gulonate + NAD+ <=> 3-Dehydro-L-gulonate + this compound + H+ (R02640, EC 1.1.1.45)
  N-Acyl-D-mannosamine + NAD+ <=> N-Acyl-D-mannosaminolactone + this compound + H+ (R02651, EC 1.1.1.233)
  Gentisate aldehyde + NAD+ + H2O <=> 2,5-Dihydroxybenzoate + this compound + H+ (R02655, EC 1.2.1.29)
  Indole-3-acetaldehyde + NAD+ + H2O <=> Indole-3-acetate + this compound + H+ (R02678, EC 1.2.1.3)
  Indole-3-ethanol + NAD+ <=> Indole-3-acetaldehyde + this compound + H+ (R02679, EC 1.1.1.190)
  Prostaglandin F2alpha + NAD+ <=> 15-Keto-prostaglandin F2alpha + this compound + H+ (R02683, EC 1.1.1.141, 1.1.1.196)
  4-Hydroxyphenylacetaldehyde + NAD+ + H2O <=> 4-Hydroxyphenylacetate + this compound + H+ (R02695, EC 1.2.1.29, 1.2.1.39)
  4-Hydroxyphenylacetate + Oxygen + this compound + H+ <=> 3,4-Dihydroxyphenylacetate + NAD+ + H2O (R02698, EC 1.14.14.9)
  D-Mannitol 1-phosphate + NAD+ <=> beta-D-Fructose 6-phosphate + this compound + H+ (R02703, EC 1.1.1.17)
  2-Hydroxymuconate semialdehyde + NAD+ + H2O <=> 2-Hydroxymuconate + this compound + H+ (R02762, EC 1.2.1.85)
  (3R)-3-Hydroxyacyl-[acyl-carrier protein] + NAD+ <=> 3-Oxoacyl-[acyl-carrier protein] + this compound + H+ (R02766, EC 1.1.1.212)
  Cholic acid + NAD+ <=> 7-Oxodeoxycholate + this compound + H+ (R02792, EC 1.1.1.159)
  Alditol + NAD+ <=> Aldose + this compound + H+ (R02819, EC 1.1.1.21)
  Alkene + Oxygen + this compound + H+ <=> Epoxide + NAD+ + H2O (R02823, EC 1.14.13.25)
  Orcinol + Oxygen + this compound + H+ <=> 2,3,5-Trihydroxytoluene + NAD+ + H2O (R02830, EC 1.14.13.6)
  Cortisol + NAD+ <=> Cortisone + this compound + H+ (R02834, EC 1.1.1.-)
  Cortisol + H+ + this compound <=> 11beta,17alpha,21-Trihydroxypregnenolone + NAD+ (R02840, EC 1.1.1.145, 5.3.3.1)
  D-Aldose + NAD+ <=> D-Aldonolactone + this compound + H+ (R02847, EC 1.1.1.121)
  (R)-Acetoin + NAD+ <=> Diacetyl + this compound + H+ (R02855, EC 1.1.1.303)
  1-Octanol + NAD+ <=> Octanal + this compound + H+ (R02878, EC 1.1.1.1, 1.1.1.73)
  D-Iditol + NAD+ <=> D-Sorbose + this compound + H+ (R02896, EC 1.1.1.15)
  Galactitol + NAD+ <=> D-Tagatose + this compound + H+ (R02928, EC 1.1.1.16)
  (S)-Ureidoglycolate + NAD+ <=> Oxalureate + this compound + H+ (R02935, EC 1.1.1.154, 1.1.1.350)
  2-Propynal + NAD+ + H2O <=> Propynoate + this compound + H+ (R02940, EC 1.2.1.3)
  Salicylaldehyde + NAD+ + H2O <=> Salicylate + this compound + H+ (R02941, EC 1.2.1.65, 1.2.1.-)
  (+)-Borneol + NAD+ <=> (+)-Camphor + this compound + H+ (R02944, EC 1.1.1.198)
  (-)-Borneol + NAD+ <=> (-)-Camphor + this compound + H+ (R02945, EC 1.1.1.227)
  (R,R)-Butane-2,3-diol + NAD+ <=> (R)-Acetoin + this compound + H+ (R02946, EC 1.1.1.4)
  D-Glucuronolactone + NAD+ + 2 H2O <=> D-Glucarate + this compound + H+ (R02957, EC 1.2.1.3)
  Menaquinone + H+ + this compound <=> Menaquinol + NAD+ (R02964, EC 1.6.5.2)
  Naphthalene + Oxygen + this compound + H+ <=> cis-1,2-Dihydronaphthalene-1,2-diol + NAD+ (R02968, EC 1.14.12.12)
  Hydroxymalonate + NAD+ <=> Oxomalonate + this compound + H+ (R02969, EC 1.1.1.167)
  3-Oxoadipate + NAD+ <=> 2-Maleylacetate + this compound + H+ (R02988, EC 1.3.1.32)
  6-endo-Hydroxycineole + NAD+ <=> 6-Oxocineole + this compound + H+ (R02994, EC 1.1.1.241)
  L-Histidinol + NAD+ <=> L-Histidinal + this compound + H+ (R03012, EC 1.1.1.23)
  (R)-2-Hydroxystearate + NAD+ <=> 2-Oxooctadecanoic acid + this compound + H+ (R03021, EC 1.1.1.98)
  (S)-2-Hydroxystearate + NAD+ <=> 2-Oxooctadecanoic acid + this compound + H+ (R03022, EC 1.1.1.99)
  4-Nitrophenol + Oxygen + this compound + H+ <=> 4-Nitrocatechol + NAD+ + H2O (R03023, EC 1.14.13.29)
  Pregnan-21-ol + NAD+ <=> Pregnan-21-al + this compound + H+ (R03043, EC 1.1.1.150)
  11-cis-Retinol + NAD+ <=> 11-cis-Retinal + this compound + H+ (R03048, EC 1.1.1.315, 1.1.1.-)
  (R)-Propane-1,2-diol + NAD+ <=> (R)-Lactaldehyde + this compound + H+ (R03080, EC 1.1.1.77)
  (R)-Lactaldehyde + Glutathione + NAD+ <=> (R)-S-Lactoylglutathione + this compound + H+ (R03082)
  Estradiol-17beta + H+ + Oxygen + this compound <=> 2-Hydroxyestradiol + NAD+ + H2O (R03088, EC 1.14.14.1)
  L-2-Aminoadipate 6-semialdehyde + NAD+ + H2O <=> L-2-Aminoadipate + this compound + H+ (R03102, EC 1.2.1.31)
  3-Mercaptolactate + NAD+ <=> Mercaptopyruvate + this compound + H+ (R03104, EC 1.1.1.27)
  Propane-1,3-diol + NAD+ <=> 3-Hydroxypropanal + this compound + H+ (R03119, EC 1.1.1.202)
  (S)-3-Methyl-2-oxopentanoic acid + CoA + NAD+ <=> (S)-2-Methylbutanoyl-CoA + CO2 + this compound + H+ (R03171, EC 1.2.1.25)
  3beta-Hydroxy-Delta5-steroid + NAD+ <=> 3-Oxo-Delta5-steroid + this compound + H+ (R03176, EC 1.1.1.145)
  4-Guanidinobutanal + NAD+ + H2O <=> 4-Guanidinobutanoate + this compound + H+ (R03177, EC 1.2.1.54)
  UDP-N-acetylmuramate + NAD+ <=> UDP-N-acetyl-3-(1-carboxyvinyl)-D-glucosamine + this compound + H+ (R03191, EC 1.3.1.98)
  (R)-4-Dehydropantoate + NAD+ + H2O <=> (R)-3,3-Dimethylmalate + this compound + H+ (R03198, EC 1.2.1.33)
  16alpha-Hydroxysteroid + NAD+ <=> 16-Oxosteroid + this compound + H+ (R03226, EC 1.1.1.147)
  7,8-Dihydro-7,8-dihydroxykynurenate + NAD+ <=> 7,8-Dihydroxykynurenate + this compound + H+ (R03251, EC 1.3.1.18)
  (-)-trans-Isopiperitenol + NAD+ <=> (-)-Isopiperitenone + this compound + H+ (R03261, EC 1.1.1.223)
  2-Hydroxycyclohexan-1-one + NAD+ <=> Cyclohexane-1,2-dione + this compound + H+ (R03278, EC 1.1.1.174)
  trans-1,2-Cyclohexanediol + NAD+ <=> 2-Hydroxycyclohexan-1-one + this compound + H+ (R03279, EC 1.1.1.174)
  4-Trimethylammoniobutanal + NAD+ + H2O <=> 4-Trimethylammoniobutanoate + this compound + H+ (R03283, EC 1.2.1.3, 1.2.1.47)
  Hydroxyproline + NAD+ <=> L-1-Pyrroline-3-hydroxy-5-carboxylate + this compound + H+ (R03291, EC 1.5.1.2)
  3-Hydroxyphenylacetate + Oxygen + this compound + H+ <=> 3,4-Dihydroxyphenylacetate + NAD+ + H2O (R03299, EC 1.14.14.9)
  3,4-Dihydroxyphenylacetaldehyde + NAD+ + H2O <=> 3,4-Dihydroxyphenylacetate + this compound + H+ (R03300, EC 1.2.1.29, 1.2.1.39)
  4-Chlorophenylacetate + Oxygen + this compound + H+ <=> 3,4-Dihydroxyphenylacetate + Hydrochloric acid + NAD+ (R03306, EC 1.14.12.9)
  UDP-N-acetyl-D-mannosamine + 2 NAD+ + H2O <=> UDP-N-acetyl-D-mannosaminouronate + 2 this compound + 2 H+ (R03317, EC 1.1.1.336)
  17alpha-Hydroxypregnenolone + NAD+ <=> 17alpha-Hydroxyprogesterone + this compound + H+ (R03327, EC 1.1.1.145, 5.3.3.1)
  (R)-3-(4-Hydroxyphenyl)lactate + NAD+ <=> 3-(4-Hydroxyphenyl)pyruvate + this compound + H+ (R03337, EC 1.1.1.110, 1.1.1.237)
  (3S,5S)-3,5-Diaminohexanoate + H2O + NAD+ <=> (S)-5-Amino-3-oxohexanoic acid + Ammonia + this compound + H+ (R03349, EC 1.4.1.11)
  3-(2-Hydroxyphenyl)propanoate + Oxygen + this compound + H+ <=> 3-(2,3-Dihydroxyphenyl)propanoate + NAD+ + H2O (R03369, EC 1.14.13.4)
  (R)-3-(3,4-Dihydroxyphenyl)lactate + NAD+ <=> 3-(3,4-Dihydroxyphenyl)pyruvate + this compound + H+ (R03373, EC 1.1.1.237)
  (S)-Methylmalonate semialdehyde + CoA + NAD+ <=> (R)-Methylmalonyl-CoA + this compound + H+ (R03381, EC 1.2.1.-)

Name of this compound: NADH
KEGG compound C00004
Also called: DPNH; Reduced nicotinamide adenine dinucleotide
